Schematic representation of Ser biosynthesis in plants
Functional Characterization of the Plastidial 3-Phosphoglycerate Dehydrogenase Family in Arabidopsis. Walid Toujani, et al. Plant Physiol. 2013 Nov;163(3):1164-1178. PMC3813641, F1

Schematic representation of Ser biosynthesis in plants. The enzymes participating in each Ser biosynthetic pathway are listed separately. Photorespiratory pathway (glycolate pathway): GDC, Gly decarboxylase; SHMT, Ser hydroxymethyltransferase. Glycerate pathway: PGAP, 3-phosphoglycerate phosphatase; GDH, glycerate dehydrogenase; AH-AT, Ala-hydroxypyruvate aminotransferase. Phosphorylated pathway: PSAT, 3-phosphoserine aminotransferase; PSP, 3-phosphoserine phosphatase. Abbreviations used for metabolites are as follows: 3-PHP, 3-phosphohydroxypyruvate; 3-PS, 3-phosphoserine; THF, tetrahydrofolate; 5,10-CH2-THF, 5,10-methylene-tetrahydrofolate. This figure is adapted from .

Candidate Homo sapiens genes, from OCR of the figure and alias matching: PHGDH, PSPH, SHMT1, H6PD
